Compound: Long-chain carboxylate
KEGG compound C00347
Also called: Long-chain carboxylic acid

## Properties
Formula: C3H5O2R

## Reactions
Long-chain alcohol + H2O + 2 NAD+ <=> Long-chain carboxylate + 2 NADH + 2 H+ (R01998, EC 1.1.1.192)
Long-chain aldehyde + NAD+ + H2O <=> Long-chain carboxylate + NADH + H+ (R02039, EC 1.2.1.48)
N-Long-chain-fatty-acyl-L-glutamate + H2O <=> Long-chain carboxylate + L-Glutamate (R02040, EC 3.5.1.55)
N-(Long-chain-acyl)ethanolamine + H2O <=> Long-chain carboxylate + Ethanolamine (R02041, EC 3.5.1.60)
Wax ester + H2O <=> Long-chain alcohol + Long-chain carboxylate (R02042, EC 3.1.1.50)

## Comment
Generic compound in reaction hierarchy

## Cross-references
PubChem: 3640
ChEBI: 6526
